Cytochrome P450

Organism: Homo sapiens
Cofactors: Heme

Subunits
Cytochrome P450 2A6 (CYP2A6, UniProt P11509), EC 1.14.13.-. Exhibits a high coumarin 7-hydroxylase activity. Can act in the hydroxylation of the anti-cancer drugs cyclophosphamide and ifosphamide. Competent in the metabolic activation of aflatoxin B1. Constitutes the major nicotine C-oxidase. Acts as a 1,4-cineole 2-exo-monooxygenase. Possesses low phenacetin O-deethylation activity.
Cytochrome P450 2A7 (CYP2A7, UniProt P20853), EC 1.14.14.1. Cytochromes P450 are a group of heme-thiolate monooxygenases. In liver microsomes, this enzyme is involved in an NADPH-dependent electron transport pathway. It oxidizes a variety of structurally unrelated compounds, including steroids, fatty acids, and xenobiotics.
Cytochrome P450 2A13 (CYP2A13, UniProt Q16696), EC 1.14.14.1. Exhibits a coumarin 7-hydroxylase activity. Active in the metabolic activation of hexamethylphosphoramide, N,N-dimethylaniline, 2'-methoxyacetophenone, N-nitrosomethylphenylamine, and the tobacco-specific carcinogen, 4-(methylnitrosamino)-1-(3-pyridyl)-1-butanone. Possesses phenacetin O-deethylation activity.
Cytochrome P450 2B6 (CYP2B6, UniProt P20813), EC 1.14.13.-. Cytochromes P450 are a group of heme-thiolate monooxygenases. In liver microsomes, this enzyme is involved in an NADPH-dependent electron transport pathway. It oxidizes a variety of structurally unrelated compounds, including steroids, fatty acids, and xenobiotics. Acts as a 1,4-cineole 2-exo-monooxygenase.
Cytochrome P450 3A7 (CYP3A7, UniProt P24462), EC 1.14.14.1. Cytochromes P450 are a group of heme-thiolate monooxygenases. In liver microsomes, this enzyme is involved in an NADPH-dependent electron transport pathway. It oxidizes a variety of structurally unrelated compounds, including steroids, fatty acids, and xenobiotics.
Cytochrome P450 3A4 (CYP3A4, UniProt P08684), EC 1.14.13.-; 1.14.13.157; 1.14.13.32; 1.14.13.67; 1.14.13.97. Cytochromes P450 are a group of heme-thiolate monooxygenases. In liver microsomes, this enzyme is involved in an NADPH-dependent electron transport pathway. It performs a variety of oxidation reactions (e.g. caffeine 8-oxidation, omeprazole sulphoxidation, midazolam 1'-hydroxylation and midazolam 4-hydroxylation) of structurally unrelated compounds, including steroids, fatty acids, and xenobiotics. Acts as a 1,8-cineole 2-exo-monooxygenase. The enzyme also hydroxylates etoposide.
Cytochrome P450 3A5 (CYP3A5, UniProt P20815), EC 1.14.14.1. Cytochromes P450 are a group of heme-thiolate monooxygenases. In liver microsomes, this enzyme is involved in an NADPH-dependent electron transport pathway. It oxidizes a variety of structurally unrelated compounds, including steroids, fatty acids, and xenobiotics.
Cytochrome P450 3A43 (CYP3A43, UniProt Q9HB55), EC 1.14.14.1. Exhibits low testosterone 6-beta-hydroxylase activity.

Reactions catalysed
all-trans-Retinoic acid => all-trans-5,6-Epoxyretinoic acid